Possible Homo sapiens genes, matched automatically to the figure's text: FBLN5, EGF, IGF1, EGFR, MTOR, VTN, FBLN1
Possible Mus musculus genes, matched automatically to the figure's text: Fbln5, Egf, ras, Egfr, Mtor, Vtn, Fbln1

Caption: Fibulins-mediated EGFR signaling pathways and matrix metalloproteinases in lung cancer. Fibulin (FBLN) family includes many types such as FBLN1,3&5 serve as tumor-suppressor proteoglycans. FBLN1 can inhibit EGFR activation and thus suppress cell proliferation. FBLN3 can compete with EGF and IGF-1 binding to their receptors; it also can inhibit transcription of oncogenic matrix metalloproteinases (MMP2& MMP9). FBLN3/5 can inhibit MMP7 and Erk pathway activation and thus inhibit cell invasion. Blue arrows for stimulation; dashed red arrows for cellular effect, and red “T” sign for inhibition.
Paper: EGFR-Dependent Extracellular Matrix Protein Interactions Might Light a Candle in Cell Behavior of Non-Small Cell Lung Cancer. Sarah Sayed Hassanein, et al. Front Oncol. 2021;11:766659. PMC8714827, F2
Pathway figure: EGFR-Dependent Extracellular Matrix Protein Interactions Might Light a Candle in Cell Behavior of Non-Small Cell Lung Cancer
